# SIX3-LSD1-MTA3 complex

Organism: Homo sapiens
Source: CORUM
Cell line: MCF-7 cell
Purification: coimmunoprecipitation; pull down
Reference: PMID 29463994

The transcriptional regulators SIX3, LSD1, and MTA3 cooperate to operate a transcriptional repression pathway that maintains mammary epithelial hemostasis by controlling the hierarchical molecular network of epithelial-to-mesenchymal transition. (PMID: 29463994)

Subunits (3):
- KDM1A (lysine demethylase 1A): Lysine-specific histone demethylase 1A
- SIX3 (SIX homeobox 3): Homeobox protein SIX3
- MTA3 (metastasis associated 1 family member 3): Metastasis-associated protein MTA3

Functions: epithelial to mesenchymal transition; nucleus; regulation of DNA-templated transcription; smoothened signaling pathway; regulation of gene expression; Wnt signaling pathway
